Fam46c: innate immunity interactions
Curated in InnateDB. Organism: Mus musculus.

Zfp322a interacts with Fam46c (physical association; Fam46c dna). chromatin immunoprecipitation array, embryonic stem cell line, PMID 24550733